Pathway figure: a Prenylation and processing of RAS proteins
Paper: Mechanistic regulation of epithelial-to-mesenchymal transition through RAS signaling pathway and therapeutic implications in human cancer. Kiran Tripathi, et al. J Cell Commun Signal. 2018 Sep;12(3):513-527. PMC6039341, Fig. 2

Caption: a Prenylation and processing of RAS proteins. The three Ras genes, K-Ras, H-Ras and N-Ras encode 188–190 amino acids and share 82% - 90% overall sequence identity. These proteins undergo farnesylation at the thiol group of cysteine moiety of CAAX motif. This is followed by cleavage of terminal tripeptide by endopeptidase, methylation and palmitoylation of terminal exposed cysteine residue before membrane localization. b Activation cycle of RAS GTP-GDP. Conformation of RAS proteins at 30–38 amino acid region [Switch I (SI)] and at 60–76 amino acid region [Switch II (SII)] changes during GDP-GTP cycling. GTP hydrolysis is facilitated by RASGAPs while guanine nucleotide exchange activities are stimulated by GNEFs. Binding of ligand to the receptor activates GNEFs, destabilizes nucleotide binding and releases nucleotide. At or above ten-fold higher concentration of GTP in cell cytoplasm, GNEFs facilitate transient formation of RAS-GTP. This is followed by the increased intrinsic GTPase activity of RAS (stimulated by GAPs). As a result RAS-GTP is converted into inactive GDP bound form. Mutations in Ras gene impair GAPs stimulated GTP hydrolysis and allow RAS to persist in GTP bound form. GTP: Guanosine triphosphate; GDP: Guanosine diphosphate; GAPs: GTPase-activating proteins; GNEFs: Guanine nucleotide exchange factors
